# Voltage-gated rapidly activating transient outward delayed rectifying potassium channel (IKto)

Organism: Homo sapiens

## Transport
Potassium: Cardiomyocyte, Cytosol => Extracellular Space; transporter in Cardiomyocyte, Cell Membrane

## Subunits
Potassium voltage-gated channel subfamily D member 3 (KCND3, UniProt Q9UK17). Pore-forming (alpha) subunit of voltage-gated rapidly inactivating A-type potassium channels. May contribute to I(To) current in heart and I(Sa) current in neurons. Channel properties are modulated by interactions with other alpha subunits and with regulatory subunits
Kv channel-interacting protein 2 (KCNIP2, UniProt Q9NS61). Regulatory subunit of Kv4/D (Shal)-type voltage-gated rapidly inactivating A-type potassium channels. Probably modulates channels density, inactivation kinetics and rate of recovery from inactivation in a calcium-dependent and isoform-specific manner. In vitro, modulates KCND2/Kv4.2 and KCND3/Kv4.3 currents. Involved in KCND2 and KCND3 trafficking to the cell surface